Signaling pathways upregulated in higher Gleason grade groups
Analysis of the Gene Networks and Pathways Correlated with Tissue Differentiation in Prostate Cancer. Alexandru Filippi, et al. Int J Mol Sci. 2024 Apr;25(7). PMC11011430, F5

Signaling pathways upregulated in higher Gleason grade groups. Signaling pathways hsa04110 “Cell cycle” (A) hsa03013 RNA transport (B). Node color shows the Pearson R coefficient for the correlation between protein expression level and Gleason grade groups, with red signifying positive correlation with Gleason grade groups and green signifying negative correlation

Possible Homo sapiens genes, matched automatically to the figure's text: ATRX, SMC3, NIPBL, RAD21, STAG2, STAG1, MAU2, WAPL, SMAD4, MDM2, SKP2, TRIP13, MAL, BUB3, PCNA, CDC25A, CDK2, TICRR, MTBP, CDC45, E2F1, CDC7, DBF4, NES, RAN, NUP62, NUP214, NUP43, NUP37, NUP133, SEC13, NUP85, MAGOH, EIF4A3, RNPS1, SAP18, PHAX, NMD3, NUP188, NUP205, NUP54, NUP155, NDC1, POM121, SENP2, NUP50, THOC2, THOC7, THOC6
